Organism: Streptococcus pyogenes serotype M3 (strain SSI-1)

Sub-pathway: CTP from cytidine
Step 1 of 3: Uridine kinase, gene udk (SPs0818), UniProt P0DH37, EC 2.7.1.48
  uridine + ATP = UMP + ADP + H(+) [RHEA:16825]
  cytidine + ATP = CMP + ADP + H(+) [RHEA:24674]
  Location: Cytoplasm
  Evidence for the pathway: by sequence model

Pathway: CTP biosynthesis via salvage pathway (pyrimidine metabolism) in Streptococcus pyogenes serotype M3 (strain SSI-1).
